Target: CRYGS
Organism: Homo sapiens
Identifier: P22914
Protein name: Gamma-crystallin S

Regulation collected from pathway and interaction resources:
CRYAB (Alpha-crystallin B chain) activates CRYGS [DIP, SIGNOR; PMID 24183572, 20621668]

Intercellular roles and location: intracellular